IMP biosynthesis via salvage pathway in Staphylococcus aureus (strain MSSA476)

Class: Purine metabolism

Sub-pathway: IMP from hypoxanthine
Step 1 of 1: Hypoxanthine-guanine phosphoribosyltransferase, gene hpt (SAS0467), UniProt Q6GBX8, EC 2.4.2.8
  hypoxanthine + 5-phospho-alpha-D-ribose 1-diphosphate => IMP + diphosphate [RHEA:17973]
  guanine + 5-phospho-alpha-D-ribose 1-diphosphate => GMP + diphosphate [RHEA:25424]
  Cofactors: Mg(2+)
  Location: Cytoplasm
  Function: Purine salvage pathway enzyme that catalyzes the transfer of the ribosyl-5-phosphate group from 5-phospho-alpha-D-ribose 1-diphosphate (PRPP) to the N9 position of the 6-oxopurines hypoxanthine and guanine to form the corresponding ribonucleotides IMP (inosine 5'-monophosphate) and GMP (guanosine 5'-monophosphate), with the release of PPi.
  Evidence for the pathway: by similarity
